The hepatocyte response to MC exposure
Global transcriptomic profiling of microcystin-LR or -RR treated hepatocytes (HepaRG). Adam D. Biales, et al. Toxicon X. 2020 Dec;8:100060. PMC7670210, F2

A model of the hepatocyte response to MC exposure. MC initiate the production of ROS, resulting in the accumulation of mis and non-folded proteins in the lumen of the ER. Accumulation of these proteins results in ER stress and initiation of all three arms of the UPR. Depending on the severity of the MC exposure cellular fate is ultimately decided by the kinetics of JNK activation. Sustained JNK activation leads to PERK/CHOP mediated apoptosis via both the mitochondrial and DR pathway. Lower levels of MC exposure result in the upregulation of NF-κB which initiates a pro-survival/inflammatory response that inhibits sustained JNK activation.

Possible Homo sapiens genes, matched automatically to the figure's text: NFKB1, NFKB2, REL, RELA, RELB, ERN1, EIF2AK3, MAPK14, MAPK11, MAPK13, MAPK12, MAK, DDIT3, MAPK8, MAPK9, MAPK10, TNFRSF10B, FOS, FOSB, FOSL2, JUN, JUNB, FOSL1, JUND
